# exuR regulon

Organism: Bacillus subtilis 168
Source: SubtiWiki

transcriptional repressor (LacI family)

Repressed targets (10):
Operon yjmC-yjmD-uxuA-yjmF-exuT-exuR-uxaB-uxaA
  - yjmC (BSU_12320), unknown
  - yjmD (BSU_12330), galactitol-1-phosphate dehydrogenase
  - uxuA (BSU_12340), D-mannonate hydrolyase
  - yjmF (BSU_12350), unknown
  - exuT (BSU_12360), hexuronate transporter
  - exuR (BSU_12370), transcriptional repressor (LacI family)
  - uxaB (BSU_12380), tagaturonate reductase
  - uxaA (BSU_12390), altronate hydrolase
Operon uxaC-yjmB-yjmC-yjmD-uxuA-yjmF-exuT-exuR-uxaB-uxaA
  - uxaC (BSU_12300), glucuronate isomerase (D-glucuronate, D-galacturonate)
  - yjmB (BSU_12310), unknown

Regulator gene: transcriptional regulator (LacI family)
Function: regulation of hexuronate utilization
Locus: BSU_12370
